One subsystem of Staphylococcus aureus N315 (BioModels MODEL2007150001), a genome-scale metabolic model of Staphylococcus aureus: 12 reactions and 11 genes.
The model assigns no subsystems; reactions are grouped by the KEGG pathway of their KEGG reaction, so a group may be only a fragment of its pathway.

1. (S)-3-Hydroxybutanoyl-CoA:NAD+ oxidoreductase, EC 1.1.1.35
   (S)-3-Hydroxybutanoyl-CoA + NAD+ <-> Acetoacetyl-CoA + NADH  (cytosol)
   Genes: SA0224

2. Acetyl-CoA:acetyl-CoA C-acetyltransferase, EC 2.3.1.9, 2.3.1.16
   2 Acetyl-CoA <-> CoA + Acetoacetyl-CoA  (cytosol)
   Genes: SA0342 or SA0534 or SA0223

3. 4-Trimethylammoniobutanal:NAD+ 1-oxidoreductase, EC 1.2.1.3, 1.2.1.47
   4-Trimethylammoniobutanal + NAD+ + H2O <-> 4-Trimethylammoniobutanoate + NADH + H+  (cytosol)
   Genes: SA0162 or SA1736 or SA1924

4. 2-Oxoadipate:lipoamde 2-oxidoreductase(decarboxylating and, EC 1.2.4.2
   2-Oxoadipate + Lipoamide <-> [Dihydrolipoyllysine-residue succinyltransferase] S-glutaryldihydrolipoyllysine + CO2  (cytosol)
   Genes: SA1245

5. Glutaryl-CoA:dihydrolipoamide S-succinyltransferase, EC 2.3.1.61
   Glutaryl-CoA + Dihydrolipoamide <-> CoA + [Dihydrolipoyllysine-residue succinyltransferase] S-glutaryldihydrolipoyllysine  (cytosol)
   Genes: SA1244

6. Butanoyl-CoA:(acceptor) 2,3-oxidoreductase, EC 1.3.1.44
   Butanoyl-CoA + NAD+ <-> Crotonoyl-CoA + NADH + H+  (cytosol)

7. Glutaryl-CoA:(acceptor) 2,3-oxidoreductase (decarboxylating), EC 1.3.8.6
   Glutaryl-CoA + Acceptor <-> Crotonoyl-CoA + Reduced acceptor + CO2  (cytosol)
   Genes: SA0225

8. (S)-3-Hydroxybutanoyl-CoA hydro-lyase, EC 4.2.1.17
   (S)-3-Hydroxybutanoyl-CoA <-> Crotonoyl-CoA + H2O  (cytosol)

9. 5,10-Methylenetetrahydrofolate:glycine hydroxymethyltransferase, EC 4.1.2.-
   4-Trimethylammoniobutanal + Glycine <-> (3S)-3-Hydroxy-N6,N6,N6-trimethyl-L-lysine  (cytosol)

10. D-Lysine:2-oxocarboxylate aminotransferase, EC 2.6.1.21
   D-Lysine + 2-Oxoglutarate <-> 6-Amino-2-oxohexanoate + D-Amino acid  (cytosol)
   Genes: SA1571

11. L-Lysine carboxy-lyase, EC 4.1.1.18
   L-Lysine <-> Cadaverine + CO2  (cytosol)

12. rxn11598, EC 3.4.-.-
   N6,N6,N6-Trimethyl-L-lysine + Protein <-> Protein N6,N6,N6-trimethyl-L-lysine + H2O  (cytosol)

Subsystem: Lysine degradation